beta-D-Galactosyl-(1->4)-N-acetyl-beta-D-glucosaminyl-(1->3)-beta-D-galactosyl-(1->4)-beta-D-glucosyl-(1<->1)-ceramide
KEGG compound C04922
Also called: beta-D-Galactosyl-1,4-N-acetyl-beta-D-glucosaminyl-1,3-beta-D-galactosyl-1,4-beta-D-glucosylceramide; D-Galactosyl-1,4-N-acetyl-beta-D-glucosaminyl-1,3-beta-D-galactosyl-1,4-beta-D-glucosylceramide

Properties
Formula: C45H79N2O23R

Reactions
UDP-N-acetyl-alpha-D-glucosamine + beta-D-Galactosyl-(1->4)-N-acetyl-beta-D-glucosaminyl-(1->3)-beta-D-galactosyl-(1->4)-beta-D-glucosyl-(1<->1)-ceramide <=> UDP + N-Acetyl-D-glucosaminyl-1,6-beta-D-galactosyl-1,4-N-acetyl-beta-D-glucosaminyl-1,3-beta-D-galactosyl-1,4-beta-D-glucosylceramide (R04654, EC 2.4.1.150)
CMP-N-acetylneuraminate + beta-D-Galactosyl-(1->4)-N-acetyl-beta-D-glucosaminyl-(1->3)-beta-D-galactosyl-(1->4)-beta-D-glucosyl-(1<->1)-ceramide <=> CMP + alpha-N-Acetylneuraminyl-2,3-beta-D-galactosyl-1,4-N-acetyl-beta-D-glucosaminyl-1,3-beta-D-galactosyl-1,4-D-glucosylceramide (R04656, EC 2.4.3.6)
UDP-N-acetyl-alpha-D-glucosamine + beta-D-Galactosyl-(1->4)-N-acetyl-beta-D-glucosaminyl-(1->3)-beta-D-galactosyl-(1->4)-beta-D-glucosyl-(1<->1)-ceramide <=> UDP + N-Acetyl-D-glucosaminyl-1,3-beta-D-galactosyl-1,4-N-acetyl-beta-D-glucosaminyl-1,3-beta-D-galactosyl-1,4-beta-D-glucosylceramide (R04659, EC 2.4.1.149)
UDP-alpha-D-galactose + N-Acetyl-beta-D-glucosaminyl-(1->3)-beta-D-galactosyl-(1->4)-beta-D-glucosyl-(1<->1)-ceramide <=> UDP + beta-D-Galactosyl-(1->4)-N-acetyl-beta-D-glucosaminyl-(1->3)-beta-D-galactosyl-(1->4)-beta-D-glucosyl-(1<->1)-ceramide (R09755, EC 2.4.1.275)

Pathways
Glycosphingolipid biosynthesis - lacto and neolacto series (map00601)
Metabolic pathways (map01100)

Networks
Blood group carbohydrate antigen biosynthesis (nt06035)

Comment
Generic compound in reaction hierarchy
Same as: G00050

Cross-references
PubChem: 7468
